Phenotypic analysis of trypanothione synthetase knockdown in the African trypanosome
Phenotypic analysis of trypanothione synthetase knockdown in the African trypanosome. Mark R. Ariyanayagam, et al. Biochem J. 2005 Oct 15;391(Pt 2):425-432. PMC1276942, Scheme 1

SOD, superoxide dismutase (all other abbreviations for enzymes are explained in the main text); metabolites: AdoSMe, methylthioadenosine; dAdoMet, S-adenosylmethionine; γ-GluCys, γ-glutamylcysteine; GspdSH, glutathionylspermidine; Put, putrescine; Spd, spermidine; T(SH)2, dihydrotrypanothione; T(S)2, trypanothione disulphide; drugs: BSO, buthionine sulphoximine; DFMO, difluoromethylornithine; RAs=O, arsenicals; RNO2, nitro compounds (nifurtimox, megazol); Sb3+, trivalent antimony.
